Organism: Homo sapiens

Complexes listed under this subunit:
1. [this subunit] x2 [PDB; PDB:5wfb]

Subunit: TEPSIN